5 reactions in ModelSEED biochemistry, ordered through shared intermediates.

1. rxn20620 | prostaglandin synthase | 2 O2 + Arachidonate + Donor-H2 <=> H2O + Prostaglandin H2 + Acceptor | EC 1.14.99.1
2. rxn01622 | (5Z,13E)-(15S)-9alpha,11alpha-epidioxy-15-hydroxyprosta-5,13- dienoate E-isomerase | Prostaglandin H2 => Dinoprostone | EC 5.3.99.3
3. rxn01623 | (5Z,13E)-(15S)-9alpha,11alpha-Epidioxy-15-hydroxyprosta-5,13- dienoate D-isomerase | Prostaglandin H2 => Prostaglandin D2 | EC 5.3.99.2
4. rxn01624 | (5Z,13E)-(15S)-9alpha,11alpha-Epidioxy-15-hydroxyprosta-5,13- dienoate 6-isomerase | Prostaglandin H2 => PGI2 | EC 5.3.99.4
5. rxn01625 | (5Z,13E)-(15S)-9alpha,11alpha-Epidioxy-15-hydroxyprosta-5,13-thromboxane-A2-isomerase | Prostaglandin H2 <=> Thromboxane A2 | EC 5.3.99.5

The MetaCyc pathway above is C20 prostanoid biosynthesis.
Classes: Hormone Biosynthesis